pyruvate decarboxylation to acetyl CoA

Organism: Arabidopsis thaliana
Source: AraCyc 15.0

Identifier: PYRUVDEHYD-PWY
Synonyms: pyruvate dehydrogenase complex; acetyl-CoA biosynthesis I (pyruvate dehydrogenase complex)
Pathway class: Acetyl-CoA Biosynthesis; Carboxylate Degradation
Linked pathways: pyruvate -> glycolysis IV (plant cytosol) -> glycolysis I (from glucose 6-phosphate); acetyl-CoA -> TCA cycle II (plants and fungi) -> fatty acid biosynthesis initiation I
Evidence: experimental
References: PMID 12631264

Summary:
General Information:

2-Oxo acid dehydrogenase complexes convert 2-oxo acids to the corresponding acyl-CoA derivatives in an irreversible reaction. Five members of this family are known at present, including the pyruvate dehydrogenase complex, the 2-oxoglutarate dehydrogenase complex, the branched-chain α-keto acid dehydrogenase complex, the glycine dehydrogenase complex, and the acetoin dehydrogenase complex. The 2-oxo acid dehydrogenase complexes share a common structure. They consist of three main components, namely a 2-oxo acid dehydrogenase (E1), a dihydrolipoamide acyltransferase (E2), and dihydrolipoamide dehydrogenase (E3).

Plants have two forms of pyruvate dehydrogenase complex, one in the plastid and the other in the mitochondrion. The two complexes have distinct physiological roles. The plastid pyruvate dehydrogenase complex provides the main acetyl-CoA source for de novo fatty acid biosynthesis (fatty acid biosynthesis initiation I). The mitochondrial complex provides acetyl-CoA for the TCA cycle II (plants and fungi) cycle and NADH for oxidative phosphorylation. Both complexes are feedback inhibited by acetyl-CoA and NADH. However the two complexes differ in other aspects of enzyme characteristics. The mitochondrial complex but not the plastid one is regulated by phosphorylation. The plastid complex requires higher Mg2+ concentration and more alkaline pH for maximal enzyme activity [PMID 12631264].

There are seven genes in the Arabidopsis genome encode for the plastidic pyruvate dehydrogenase complex. At1g01090 encodes the pyruvate dehydrogenase (E1) alpha subunit, AT2g34590 and At1g30120 for the E1 beta subunit, At3g25860 and At1g34430 for the lipoamide acetyltransferase (E2) subunit, and At4g16155 and At3g16950 for the lipoamide dehydrogenase (E3) subunit[PMID 18616834].

The reactions catalyzed by the pyruvate dehydrogenase multienzyme complex can be summarized by the reaction pyruvate + coenzyme A + NAD+ => acetyl-CoA + CO2 + NADH.

Reactions in order:
1. coenzyme A + a [pyruvate dehydrogenase E2 protein] N6-S-acetyldihydrolipoyl-L-lysine => acetyl-CoA + a [pyruvate dehydrogenase E2 protein] N6-dihydrolipoyl-L-lysine (EC 2.3.1.12; RXN0-1133)
   enzyme: dihydrolipoyllysine-residue acetyltransferase, encoded by AT3G52200.2, AT1G54220.1, AT5G17780.2, AT1G34430.1, AT3G13930.1; evidence: computational
   enzyme: dihydrolipoyllysine-residue acetyltransferase, encoded by AT3G25860.1; evidence: computational, experimental, PMID 10364395
   follows step 3
2. a [pyruvate dehydrogenase E2 protein] N6-dihydrolipoyl-L-lysine + NAD+ => a [pyruvate dehydrogenase E2 protein] N6-lipoyl-L-lysine + NADH + H+ (EC 1.8.1.4; RXN0-1132)
   no enzyme is linked to this step in the database
3. pyruvate + a [pyruvate dehydrogenase E2 protein] N6-lipoyl-L-lysine + H+ => a [pyruvate dehydrogenase E2 protein] N6-S-acetyldihydrolipoyl-L-lysine + CO2 (EC 1.2.4.1; RXN0-1134)
   enzyme: pyruvate dehydrogenase (acetyl-transferring), encoded by AT2G34590.1, AT1G30120.1, AT1G59900.1, AT1G01090.1, AT5G50850.1, AT1G24180.1; evidence: computational

Genes (16): LTA3, AT1G54220, AT5G17780, EMB3003, AT3G13930, LTA2, AT2G34590, PDH-E1 BETA, E1 ALPHA, PDH-E1 ALPHA, MAB1, IAR4, AT4G16155, LPD1, mtLPD1, mtLPD2
